Target: phosphodiesterase 7A
Class: enzyme
Family: Phosphodiesterases, 3',5'-cyclic nucleotide (PDEs)
Genes: human PDE7A; mouse Pde7a; rat Pde7a

Ligands:
Approved drug: crisaborole (inhibitor, inhibition; pIC50 6.1; human; PMID 19303290)
BRL50481 (inhibitor, inhibition, selective; pIC50 6.7-6.8; human; PMID 15371556, 20228279)